Trans-cinnamate biosynthesis in Zea mays (Maize)

Class: Phenylpropanoid metabolism

Sub-pathway: trans-cinnamate from L-phenylalanine
Step 1 of 1: Phenylalanine/tyrosine ammonia-lyase, gene PAL1, UniProt Q8VXG7, EC 4.3.1.25
  L-phenylalanine = (E)-cinnamate + NH4(+) [RHEA:21384] PMID:9008393
  L-tyrosine = (E)-4-coumarate + NH4(+) [RHEA:24906] PMID:9008393
  Location: Cytoplasm
  Function: Catalyzes the non-oxidative deamination of L-phenylalanine and L-tyrosine to form trans-cinnamic acid and p-coumaric acid respectively with similar efficiencies. Facilitates the commitment step in phenylpropanoid pathways that produce lignins, coumarins and flavonoids.
